Candidate Homo sapiens genes, from OCR of the figure and alias matching: TRAF6, TAB2, TAB1, JUN, ELK1

Caption: Ingenuity pathway analysis of the Toll-like receptor (TLR) signaling pathway in the DH82 cell line treated with B. canis. (A) TLR signaling pathway in 24 h on coculture model, (B) TRAF6-associated pathway on TLR signaling pathway, (B) is enlarged from a rectangle of (A) genes with upregulation are shown in red, and genes with downregulation are shown in green. Orange indicates the predicted activated genes, blue indicates the predicted inhibited genes, and an uncolored node indicates that the genes were not differentially expressed in this pathway. The IPAs were produced using QIAGEN's IPA (https://www.qiagenbioinformatics.com/products/ingenuity-pathway-analysis). A distinct change in gene expression was observed in the TRAP6-related pathway, and the coculture model confirmed that the expression of the related genes was increasing gradually.
Paper: Identification of Dendritic Cell Maturation, TLR, and TREM1 Signaling Pathways in the Brucella canis Infected Canine Macrophage Cells, DH82, Through Transcriptomic Analysis. Woo Bin Park, et al. Front Vet Sci. 2021;8:619759. PMC8020338, F3
Pathway figure: Ingenuity pathway analysis of the Toll-like receptor (TLR) signaling pathway in the DH82 cell line treated with B
